Sildenafil Citrate
organism not stated, Comparative Toxicogenomics Database, MeSH D000068677

Sildenafil Citrate binds to protein:
- PDE5 (PMID 21714539)

Sildenafil Citrate results in decreased activity of protein:
- PDE5A (PMID 15363994)

Interactions in context:
- Sildenafil Citrate binds to and results in decreased activity of PDE5A protein (PMID 11444498)
- [Sildenafil Citrate binds to and results in decreased activity of PDE5A protein] which results in increased abundance of Cyclic GMP (PMID 11444498)
- [Sildenafil Citrate results in decreased activity of PDE5A protein] which results in increased abundance of Cyclic GMP (PMID 18369062)
- [Sildenafil Citrate results in decreased activity of PDE5A protein] which results in increased abundance of Nitric Oxide (PMID 18369062)

Effects on cell and tissue processes:
- [[Sildenafil Citrate results in decreased activity of PDE5A protein] which results in increased abundance of Cyclic GMP] which results in increased vasodilation (PMID 18369062)
- [[Sildenafil Citrate results in decreased activity of PDE5A protein] which results in increased abundance of Nitric Oxide] which results in increased vasodilation (PMID 18369062)
